FOXP1 in BAT development and thermogenesis
Dual Role of Transcription Factors in the Development and Thermogenic Function of Brown Adipose Tissue. Shuai Wang, et al. Int J Med Sci. 2026;23(3). PMC12964565, F3

Role of FOXP1 in BAT development and thermogenesis. Foxp1 overexpression disrupts thermogenesis and increases susceptibility to diet-induced obesity. FOXP1 regulates β3-adrenergic receptor expression via the β3-AR/cAMP/ERK1/2 signaling pathway and forms complexes with Prdm16 and C/EBPβ to inhibit PPARγ and β3-AR expression

Possible Mus musculus genes, matched automatically to the figure's text: ras, Foxp1, Prdm16
